Organism: Salmonella paratyphi A (strain AKU_12601)

Sub-pathway: GMP from guanine
Step 1 of 1: Xanthine-guanine phosphoribosyltransferase, gene gpt (SSPA2276), UniProt B5BDQ2, EC 2.4.2.-, 2.4.2.22
  guanine + 5-phospho-alpha-D-ribose 1-diphosphate => GMP + diphosphate [RHEA:25424]
  xanthine + 5-phospho-alpha-D-ribose 1-diphosphate => XMP + diphosphate [RHEA:10800]
  hypoxanthine + 5-phospho-alpha-D-ribose 1-diphosphate => IMP + diphosphate [RHEA:17973]
  Cofactors: Mg(2+)
  Location: Cell inner membrane; Peripheral membrane protein
  Evidence for the pathway: by sequence model

Pathway: GMP biosynthesis via salvage pathway (purine metabolism) in Salmonella paratyphi A (strain AKU_12601).
